MNXR135312: ATP:deoxynucleoside-phosphate phosphotransferase

Reaction: ATP (MNXM3) + Deoxynucleoside phosphate (MNXM93335) = ADP (MNXM40333) + Deoxynucleoside diphosphate (MNXM93334)
Not balanced or not checked.
Compounds:
- ATP (MNXM3; chebi:30616), C10H12N5O13P3, charge -4, SMILES NC1=NC=NC2=C1N=CN2[C@@H]1O[C@H](COP(=O)([O-])OP(=O)([O-])OP(=O)([O-])[O-])[C@@H](O)[C@H]1O
- Deoxynucleoside phosphate (MNXM93335; seedM:cpd02270), C5H8O6P*, charge -2, SMILES [*][C@H]1C[C@H](O)[C@@H](COP(=O)([O-])[O-])O1
- ADP (MNXM40333; chebi:456216), C10H12N5O10P2, charge -3, SMILES NC1=NC=NC2=C1N=CN2[C@@H]1O[C@H](COP(=O)([O-])OP(=O)([O-])[O-])[C@@H](O)[C@H]1O
- Deoxynucleoside diphosphate (MNXM93334; seedM:cpd12386), C5H9O9P2*, charge -2, SMILES [*][C@H]1C[C@H](O)[C@@H](COP(=O)([O-])OP(=O)([O-])O)O1
EC numbers: 2.7.4.13 ((deoxy)nucleoside-phosphate kinase)

The same reaction in each source database:
- ModelSEED rxn06630 (ATP:deoxynucleoside-phosphate phosphotransferase; R04267): ATP + H+ + Deoxynucleoside phosphate = ADP + Deoxynucleoside diphosphate
